DBP10 (SGD:S000002189)
GO-CAM causal activity model. Organism: Saccharomyces cerevisiae S288C.

Annotated activities:
- DBP10 has RNA helicase activity [sequence similarity: PMID 10077188]
- DBP10 acts in maturation of 5.8S rRNA from tricistronic rRNA transcript (SSU-rRNA, 5.8S rRNA, LSU-rRNA) [mutant phenotype: PMID 10871363]
- DBP10 acts in maturation of LSU-rRNA from tricistronic rRNA transcript (SSU-rRNA, 5.8S rRNA, LSU-rRNA) [mutant phenotype: PMID 10871363]
- DBP10 acts in assembly of large subunit precursor of preribosome [mutant phenotype: PMID 22735702]
Other statements:
- DBP10 (located in nucleolus) [direct assay: PMID 10871363]
- DBP10 (part of preribosome, large subunit precursor) [physical interaction: PMID 16095611]